GPHA2: pathway-derived functional interactions
Reactome functional interaction network. Organism: Homo sapiens.

- GPHA2 is acted on by [catalysis, same complex, shared input] GNAS, GNB1, GNG2.
- GPHA2 is acted on by [catalysis, shared input] ADORA2B.
- GPHA2 is functionally linked, without direction, to [same complex, shared input] TSHR.
- GPHA2 is functionally linked, without direction, to [same complex] GPHB5.